Lonicerin
KEGG compound C17557

## Properties
- Formula: C21H26N2O4
- Exact mass: 370.1893
- Mol weight: 370.44

## Cross-references
- PubChem: 96023902
- J-GLOBAL: J39.329K
